# GRB2-associated-binding protein 1 (gene GAB1, UniProt Q13480, HMDBP13426); also called GRB2-associated binder 1, Growth factor receptor bound protein 2-associated protein 1

Organism: Homo sapiens
Specific function: Adapter protein that plays a role in intracellular signaling cascades triggered by activated receptor-type kinases. Plays a role in FGFR1 signaling. Probably involved in signaling by the epidermal growth factor receptor (EGFR) and the insulin receptor (INSR). Involved in the MET/HGF-signaling pathway (PubMed:29408807).
Domains: PH (PF00169)

## Associated metabolites
Epidermal growth factor

## Pathways
Bacterial invasion of epithelial cells (map05100); EGFR tyrosine kinase inhibitor resistance (map01521); ErbB signaling pathway (map04012); Gastric cancer (map05226); Hepatocellular carcinoma (map05225); Neurotrophin signaling pathway (map04722); Phospholipase D signaling pathway (map04072); Proteoglycans in cancer (map05205); Ras signaling pathway (map04014); Renal cell carcinoma (map05211)

## Gene Ontology
Biological process: insulin receptor signaling pathway; axon guidance; positive regulation of angiogenesis; ERBB2 signaling pathway; vascular endothelial growth factor signaling pathway; response to hepatocyte growth factor; positive regulation of cell migration by vascular endothelial growth factor signaling pathway; endothelial cell chemotaxis to vascular endothelial growth factor; positive regulation of phosphatidylinositol 3-kinase cascade; epidermal growth factor receptor signaling pathway; positive regulation of protein kinase B signaling cascade; angiogenesis; actin cytoskeleton reorganization
Cellular component: cytosol; cell-cell junction

## References
PMID 14702039, PMID 15815621, PMID 15489334, PMID 18669648, PMID 16959974, PMID 12486104, PMID 20068231, PMID 23186163, PMID 22223895, PMID 29408807, PMID 8596638, PMID 12475979, PMID 15010462, PMID 15863030